Polyadenylate-binding protein 2 (gene PABPN1, UniProt Q86U42, HMDBP08498, locus 14q11.2-q13); also called Nuclear poly(A)-binding protein 1, PABII, PABP-2, Poly(A)-binding protein 2, Poly(A)-binding protein II, Polyadenylate-binding nuclear protein 1

Organism: Homo sapiens
Location: Nucleus; Cytoplasm
General function: Involved in nucleotide binding
Specific function: Involved in the 3'-end formation of mRNA precursors (pre-mRNA) by the addition of a poly(A) tail of 200-250 nt to the upstream cleavage product. Stimulates poly(A) polymerase (PAPOLA) conferring processivity on the poly(A) tail elongation reaction and controls also the poly(A) tail length. Increases the affinity of poly(A) polymerase for RNA. Is also present at various stages of mRNA metabolism including nucleocytoplasmic trafficking and nonsense-mediated decay (NMD) of mRNA. Cooperates with SKIP to synergistically activate E-box-mediated transcription through MYOD1 and may regulate the expression of muscle-specific genes. Binds to poly(A) and to poly(G) with high affinity. May protect the poly(A) tail from degradation
Domains: RRM_1 (PF00076)

Associated metabolites:
Guanosine triphosphate

Gene Ontology:
Function: nucleic acid binding; binding; nucleotide binding

References:
PMID 15489334, PMID 18669648, PMID 19690332, PMID 19413330, PMID 15169763, PMID 17289661, PMID 9462747, PMID 10205180, PMID 11001936, PMID 10688363, PMID 11689481, PMID 11371506, PMID 14663186, PMID 12673802